S100A9 (Homo sapiens): relations recorded in Comparative Toxicogenomics Database
Gene-to-gene relations here were derived automatically, often by joining two papers through a shared chemical. They need not mean that one gene acts on the other.

S100A9 has its expression controlled by CFTR [PMID 33206642]; ESR1 [PMID 20884965]; ESR2 [PMID 20884965]; IL17A; IL1A; TGFB1 [PMID 30165855]; TNF.
S100A9 has its state changed by ABCB1 [PMID 23896426, 25728017]; ADRA1A [PMID 17050004, 20030735]; ADRA1B [PMID 17050004, 20030735]; ADRA1D [PMID 17050004, 20030735]; ADRA2A [PMID 17050004, 20030735]; ADRA2B [PMID 17050004, 20030735]; ADRA2C [PMID 17050004, 20030735]; AGL [PMID 24700805, 24802182]; AGT [PMID 17050004, 18331727]; AHR [PMID 8738555, 24802182]; AKT1 [PMID 16094411, 17050004]; ALAD [PMID 16341691, 19515364, 20510440, 23896426, 30025905, 30081045]; ALDH2 [PMID 23896426, 28212632]; ATP2B1 [PMID 16452157, 17050004]; ATP2B4 [PMID 16452157, 17050004]; BACH1 [PMID 23896426, 36096218]; BDKRB1 [PMID 17050004]; BDKRB2 [PMID 15363968, 17050004, 17571167, 18054572]; C5 [PMID 17050004, 19284563, 19346296]; CA1 [PMID 17050004, 23720494]; CASR [PMID 17041782, 17050004, 19781536, 21562303]; CAV3 [PMID 17050004, 21294223]; CCL11 [PMID 10984371, 17050004]; CCL13 [PMID 10984371, 17050004]; CCL2 [PMID 10984371, 16771778, 17050004].
S100A9 has its state changed by CCL5 [PMID 10984371, 17050004]; CCL7 [PMID 10984371, 17050004]; CCR10 [PMID 12055238, 17050004]; CCR4 [PMID 12055238, 17050004]; CCR8 [PMID 12055238, 17050004]; CCR9 [PMID 12055238, 17050004]; CD28 [PMID 14607919, 17050004]; CHRM1 [PMID 12456425, 17050004]; CHRNA7 [PMID 17050004, 21051662, 21715663]; CHRNB2 [PMID 17050004, 21715663]; CXCL10 [PMID 17050004, 25833952]; CXCL12 [PMID 10984371, 11872090, 17050004]; CXCL2 [PMID 17050004, 25833952]; CXCL5 [PMID 17050004, 25833952]; CXCL8 [PMID 10984371, 11298490, 15748943, 17050004]; CXCL9 [PMID 12517959, 17050004, 25833952]; CXCR1 [PMID 11298490, 12055238, 17050004]; CXCR2 [PMID 11298490, 17050004, 25833952]; CXCR3 [PMID 12055238, 12517959, 17050004, 25833952]; CXCR4 [PMID 12055238, 17050004]; CXCR5 [PMID 12055238, 17050004]; CYP2E1 [PMID 17050004, 19028543]; CYSLTR1 [PMID 8014876, 9934474, 10391245, 10462554, 10509933, 11093801 and 6 more]; CYSLTR2 [PMID 11093801, 17050004]; DEK [PMID 24802182, 28558019].
S100A9 has its state changed by EDN1 [PMID 17050004, 19429182]; EGF [PMID 1502195, 11527950, 17050004]; ESR1 [PMID 24802182, 31520823]; F2 [PMID 2125206, 17050004, 22244921]; F2RL1 [PMID 16793902, 17050004, 17571167]; F2RL3 [PMID 16702038, 17050004]; FAM66C [PMID 24802182, 34418280]; FGF21 [PMID 15902306, 24802182]; G3BP1 [PMID 24802182, 35945655]; GCLM [PMID 23896426, 25728017]; GPBAR1 [PMID 17050004, 23022524]; GSTT1 [PMID 23896426, 25728017]; HCAR3 [PMID 17050004, 19237584]; HECTD4 [PMID 23896426, 28212632]; HNF1B [PMID 24802182, 32623698]; HRH1 [PMID 2419744, 11238657, 17050004, 19443731, 32061592]; HRH4 [PMID 11181941, 17050004, 17507084]; HSPA1B [PMID 16513158, 17050004]; IFNA1 [PMID 16005709, 17050004]; IFNA13 [PMID 16005709, 17050004]; IFNG [PMID 17050004, 19306086, 23747339, 26609140]; IGF1 [PMID 24802182, 29330302]; IL1A [PMID 1502195, 9278552, 17050004]; IL1B [PMID 1502195, 17050004, 23747339]; IL6 [PMID 16513158, 17050004, 20471814, 21333594].
S100A9 has its state changed by INS [PMID 3511099, 7956951, 8725009, 8895337, 9589670, 11162573 and 20 more]; ITPR1 [PMID 17050004, 17241155]; KCND2 [PMID 24802182, 34418280]; KCNN4 [PMID 14985237, 17050004]; KDR [PMID 17050004]; KNG1 [PMID 10535458, 15363968, 17050004, 18054572]; LEP [PMID 10965932, 17050004]; LPL [PMID 20628023, 24802182]; MCOLN1 [PMID 17050004, 20864526]; MIR182 [PMID 17050004, 22045813]; MIR183 [PMID 17050004, 22045813]; MIR23B [PMID 24802182, 34418280]; MIR96 [PMID 17050004, 22045813]; MT2A [PMID 22005883, 23896426]; MYL2 [PMID 23896426, 28212632]; NAT2 [PMID 24802182]; NBDY [PMID 17050004, 23720494]; NGB [PMID 17050004, 19154338]; NR0B2 [PMID 22062806, 24802182]; NR1I2 [PMID 24204015, 24802182, 26616219]; NUPR1 [PMID 16822955, 24802182]; OR1D2 [PMID 17050004, 21454470]; P2RX3 [PMID 12694404, 17050004]; P2RX7 [PMID 17050004]; P2RY1 [PMID 12694404, 17050004].
S100A9 has its state changed by P2RY2 [PMID 17050004]; P2RY4 [PMID 12694404, 17050004]; PAFAH1B1 [PMID 15001556, 17050004]; PDGFB [PMID 17050004, 19576918]; PKD1 [PMID 15001556, 17050004]; PKD2 [PMID 15001556, 17050004]; PKM [PMID 22574221, 24802182]; PLA2G1B [PMID 15528384, 17050004]; PON2 [PMID 16141008, 16185677, 17050004, 24802182]; PPARA [PMID 20404010, 24802182]; PPARG [PMID 24802182, 32623698]; PPCDC [PMID 17050004, 23720494]; PRKCE [PMID 16793902, 17050004]; PRKD1 [PMID 15471852, 17050004]; PSEN1 [PMID 17050004, 21239495]; PTGDR2 [PMID 16256979, 17050004]; PTGIR [PMID 17050004]; PTH [PMID 16094769, 17050004]; RBP4 [PMID 24802182, 31228551]; RETN [PMID 14671216, 24802182]; RNASEL [PMID 24651439, 24802182]; RYR1 [PMID 16372898, 17050004, 18719443, 19191329]; SCT [PMID 1220513, 17050004]; SGK2 [PMID 24204015, 24802182]; SLC11A2 [PMID 17050004, 19306086, 23896426, 25483413].
S100A9 has its state changed by SLC2A1 [PMID 21265952, 23615963, 24802182]; SLC30A1 [PMID 17050004, 18615482]; SLC30A2 [PMID 17050004, 17065149, 17126599, 17349999, 19494234, 19496757]; SLC30A3 [PMID 17050004, 17349999]; SLC30A5 [PMID 17050004, 17234632]; SLC30A8 [PMID 16984975, 17050004]; SLC39A1 [PMID 11301334, 12888280, 14525987, 15322118, 17050004, 17126599 and 1 more]; SLC39A4 [PMID 12801924, 14709598, 15322118, 17050004, 17126599, 17202136]; SLC39A6 [PMID 12839489, 17050004, 17126599, 18272141]; SLC39A8 [PMID 17050004, 18390834]; SLC4A7 [PMID 7552751, 8445331, 9235899, 9651366, 10026247, 10347222 and 29 more]; SLC5A1 [PMID 23927891, 24802182]; SPHK1 [PMID 17050004]; STIM1 [PMID 17050004, 18439569, 23896426, 24953315]; TGFA [PMID 9263032, 11527950, 17050004]; TGFB1 [PMID 15703175, 17050004]; TNF [PMID 7532385, 7956951, 16513158, 17050004, 18704935, 19306086 and 4 more]; TRPA1 [PMID 17050004, 17314320, 17684094, 19507004]; TRPC1 [PMID 17050004, 23896426, 24953315]; TRPC6 [PMID 11535132, 14551041, 17050004, 21562303]; TRPM2 [PMID 17050004, 22036725]; TRPM7 [PMID 17050004, 19515901, 30770447]; TRPV1 [PMID 11606325, 16597917, 17050004, 17332266, 17508023, 19602228]; TRPV2 [PMID 17050004]; TRPV4 [PMID 17050004, 18355916].
S100A9 has its state changed by TRPV5 [PMID 17050004, 23747339, 23968883]; TRPV6 [PMID 17050004, 17292493, 19996302, 21146870, 30170189]; VDR [PMID 19515364, 20692022, 23433214, 23896426]; VEGFA [PMID 14551041, 17050004, 30524369]; YWHAZ [PMID 24802182, 35945655].
S100A9 is affected by (R)-noradrenaline [PMID 16677282]; 17beta-estradiol [PMID 19484750, 19619570, 26945725, 28138970, 30165855]; 2,3,7,8-tetrachlorodibenzodioxine [PMID 16114106, 16120747, 16891777, 19619570, 20106945, 21835898 and 3 more]; 5-aza-2'-deoxycytidine [PMID 18460780, 19194470]; 5-azacytidine [PMID 19194470]; 9-cis-retinoic acid [PMID 15982314]; Arsenic [PMID 32525701]; Arsenic Trioxide [PMID 15761015, 25419056]; CGP 52608 [PMID 28238834]; Ca ++; Delta(9)-tetrahydrocannabinol [PMID 32103029]; Glucose [PMID 24802182]; Glyphosate [PMID 20045496, 24073338]; Lactic Acid [PMID 30851411]; Miglitol [PMID 20667563]; N(alpha)-methyl-L-tryptophan [PMID 31054353]; N,N,N',N'-tetrakis(2-pyridylmethyl)ethylenediamine [PMID 19013360]; N-Nitrosopyrrolidine [PMID 32234424]; Tryptanthrine [PMID 32173427]; Zinc deficiency; aflatoxin B1 [PMID 25378103, 27153756, 32234424]; aldehyde [PMID 25014914]; all-trans-4-oxoretinoic acid [PMID 15982314]; all-trans-retinoic acid [PMID 1733233, 15498508, 15894607, 15982314, 16054129, 17214633 and 3 more]; benzo[a]pyrene [PMID 21964900, 23735875, 27901495, 32234424, 32417428, 32717239].
S100A9 is affected by beta-naphthoflavone [PMID 32151702]; bexarotene [PMID 16648578, 17178900]; birabresib [PMID 35486664]; bis(2-ethylhexyl) phthalate [PMID 27405655, 28412506]; butan-1-ol [PMID 29432896]; butanal [PMID 26079696]; cadmium atom [PMID 21120746, 29741670]; calcitriol [PMID 1733233, 20089671]; calcium dichloride [PMID 17214633]; chloropicrin [PMID 26352163]; chlorothalonil [PMID 32289622]; cisplatin [PMID 27594783, 36100043]; cobalt dichloride [PMID 19376846]; cyclosporin A [PMID 20106945, 25562108, 33631201]; dexamethasone [PMID 1733233, 20032058]; diclofenac [PMID 24747151, 26934552, 27671914, 28138970]; dimethyl sulfoxide [PMID 1733233]; dipotassium bis[mu-tartrato(4-)]diantimonate(2-) trihydrate [PMID 28713220]; ethanol [PMID 29432896]; ethylparaben [PMID 37690743]; flutamide [PMID 28138970]; fragrance [PMID 24768652]; genistein [PMID 20884965]; hydroquinone [PMID 25240866]; isobutanol [PMID 29432896].
S100A9 is affected by isotretinoin [PMID 15982314]; lead(0); lipopolysaccharide [PMID 24747151, 25613284, 27339419]; mancozeb [PMID 21375462]; mebendazole [PMID 24747151]; methotrexate [PMID 17400583, 17696278]; nickel atom [PMID 24768652, 25583101]; pentanal [PMID 26079696]; perfluorononanoic acid [PMID 32588087]; phenobarbital [PMID 28138970]; phorbol 13-acetate 12-myristate [PMID 1733233, 20045496, 20172950, 22359662, 24073338]; pioglitazone [PMID 28138970]; potassium dichromate [PMID 23718831]; primidone [PMID 28138970]; propanal [PMID 26079696]; ribonucleotide; simvastatin [PMID 17428261]; sodium arsenite [PMID 19294697, 20050688, 21297353, 23165982, 28713220, 29044176 and 1 more]; sodium dichromate [PMID 17685462]; sodium dodecyl sulfate [PMID 17936526]; succimer [PMID 26378955]; sulforaphane [PMID 26833863]; tamibarotene [PMID 15498508]; tetrathiomolybdate(2-) [PMID 37290678]; urethane [PMID 28818685].
S100A9 is affected by valproic acid [PMID 27188386, 29154799]; vorinostat [PMID 20543569]; zoledronic acid [PMID 24714768].
S100A9 is in a complex with RORA; S100A8 [PMID 14681455, 17050004, 17553524, 25417112, 25597447].